MNXR165313: sucrose-3-(2-methyl)butyryl-4-isovaleroyl-3'-isovaleroyl-1'-isovaleroyltransferase

Reaction: 3-methylbutanoyl-CoA + 3-(2-methylbutanoyl)-3',4-di(3-methylbutanoyl)sucrose = 3-(2-methylbutanoyl)-3',4,6'-tri(3-methylbutanoyl)sucrose + CoA
Mass and charge balanced.
EC numbers: 2.3.1

The same reaction in each source database:
- MetaCyc RXN18C3-46 (sucrose-3-(2-methyl)butyryl-4-isovaleroyl-3'-isovaleroyl-1'-isovaleroyltransferase): 3-(2-methylbutanoyl)-3',4-di(3-methylbutanoyl)sucrose + 3-methylbutanoyl-CoA => 3-(2-methylbutanoyl)-3',4,6'-tri(3-methylbutanoyl)sucrose + coenzyme A
